thuricin CD α, thuricin CD β biosynthetic gene cluster from Bacillus thuringiensis (MIBiG BGC0000599)

Organism: Bacillus thuringiensis (NCBI taxon 1428)
Biosynthetic class: ribosomal, RiPP (RiPP type Sactipeptide)
Locus: HQ446454.1
Annotation: completeness unknown, quality questionable.

Compounds
thuricin CD α: bioactivity: antibacterial
thuricin CD β: bioactivity: antibacterial

Genes, in cluster order
AED99781.1 (285 aa, + strand): ABC-transporter. predicted role: transport
AED99780.1 (213 aa, + strand): ABC-transporter
AED99782.1 (49 aa, + strand): trn-beta. predicted role: biosynthetic; domains thuricin
AED99783.1 (47 aa, + strand): trn-alpha
AED99784.1 (506 aa, + strand): radical SAM domain protein. predicted role: biosynthetic; domains Thuricin_rSAM_RRE, Fer4_12, PF04055
AED99785.1 (414 aa, + strand): radical SAM domain protein. predicted role: biosynthetic; domains Fer4_12, PF04055, SPASM
AED99786.1 (397 aa, + strand): carboxyl-terminal protease. predicted role: biosynthetic, additional; domains Peptidase_S41

References: PMID 20435915